Canonical Notch signaling pathway ( Notch signaling pathway Diagram )
Source: INOH, through Pathway Commons. Organism: Homo sapiens.
Genes (17): ADAM10, ADAM17, CREBBP, DLL1, DLL3, DLL4, EP300, JAG1, JAG2, MAML1, MAML2, MAML3, NOTCH1, NOTCH2, NOTCH3, NOTCH4, RBPJ
These relations were computed from reaction records, so a cited paper may support only one of the underlying steps. Where INOH names a whole class, such as kinases, every member is listed, tested or not.

Relations between its molecules:
- ADAM10 changes the state of NOTCH1 [PMID 1831692, 8643690, 9244301, 10882062, 10882063, 11799064 and 9 more]; NOTCH2 [PMID 10882062, 10882063, 10958687, 11799064, 12651094, 14973298 and 4 more]; NOTCH3 [PMID 10882062, 10882063, 11799064, 12651094, 14973298, 14986688 and 1 more]; NOTCH4 [PMID 10882062, 10882063, 11799064, 12651094, 14973298, 14986688 and 1 more].
- ADAM17 changes the state of NOTCH1 [PMID 1831692, 9244301, 10882062, 10882063, 11799064, 12354787 and 6 more]; NOTCH2, NOTCH3, NOTCH4 [PMID 10882062, 10882063, 11799064, 12651094, 14973298, 14986688].
- ADAM10 controls transport of NOTCH1 [PMID 1831692, 9244301, 10882062, 10882063, 11799064, 12354787 and 6 more]; NOTCH2 [PMID 10882062, 10882063, 10958687, 11799064, 12651094, 14973298 and 4 more]; NOTCH3 [PMID 10882062, 10882063, 11799064, 12651094, 14973298, 14986688 and 1 more]; NOTCH4 [PMID 10882062, 10882063, 11799064, 12651094, 14973298, 14986688 and 1 more].
- ADAM17 controls transport of NOTCH1 [PMID 1831692, 9244301, 10882062, 10882063, 11799064, 12354787 and 6 more]; NOTCH2, NOTCH3, NOTCH4 [PMID 10882062, 10882063, 11799064, 12651094, 14973298, 14986688].
- Found in complexes with one another: CREBBP, MAML1, NOTCH1, NOTCH2, NOTCH3, NOTCH4, RBPJ [PMID 11390662, 11997524, 12374742, 12913000, 14681455, 15546612 and 3 more].
- Found in complexes with one another: EP300, MAML2, NOTCH1, NOTCH2, NOTCH3, NOTCH4, RBPJ [PMID 15546612].
- Found in complexes with one another: CREBBP, MAML3, NOTCH1, NOTCH2, NOTCH3, NOTCH4, RBPJ [PMID 12370315].
- Found in complexes with one another: DLL1, NOTCH1, NOTCH2, NOTCH3, NOTCH4 [PMID 9244302].
- Found in complexes with one another: DLL3, NOTCH1, NOTCH2, NOTCH3, NOTCH4.
- Found in complexes with one another: DLL4, NOTCH1, NOTCH2, NOTCH3, NOTCH4.
- Found in complexes with one another: JAG1, NOTCH1, NOTCH2, NOTCH3, NOTCH4.
- Found in complexes with one another: JAG2, NOTCH1, NOTCH2, NOTCH3, NOTCH4.
- Found in complexes with one another: CREBBP, MAML2.
- Found in complexes with one another: EP300, MAML1 [PMID 15546612].
- Found in complexes with one another: EP300, MAML3.